Roles of GRP78 in metabolic diseases
GRP78 in human diseases: From molecular chaperone to therapeutic target. Yang Li, et al. Theranostics. 2026;16(13). PMC13294974, F9

The roles of GRP78 in metabolic diseases. (A) In terms of lipid metabolism, GRP78 promotes adipocyte differentiation, lipid synthesis/deposition, and hepatic SREBP-1c cleavage through the AMPK/SREBP-1c/PPARγ signaling network, thereby facilitating obesity-related lipid accumulation. (B) In terms of energy metabolism, GRP78 affects mitochondrial fission and autophagy via the AMPK/mTOR pathway, exacerbating ROS production and mitochondrial dysfunction. (C) GRP78 can inhibit insulin signaling, reduce glucose uptake, and form a vicious cycle with hyperinsulinemia. (D) Sustained dysregulation of GRP78 exacerbates ERS and apoptosis of renal tubular epithelial cells, leads to cardiomyocyte damage, and ultimately promotes the pathogenesis of DN, DCM, and related cardiovascular complications

Automatic matches of the figure's words to Homo sapiens gene names (unchecked): IRS1, MTOR, VEGFB, UHRF1
